ZDB-PUB-171104-2
GO-CAM causal activity model. Organism: Danio rerio.
Gene products: h2az2b

Activities:
1. activity of h2az2b [mutant phenotype: PMID 29099280]
   is causally upstream of or within epigenetic programming of gene expression [genetic interaction, mutant phenotype: PMID 29099280]

2. activity of h2az2b [mutant phenotype: PMID 29099280]
   is causally upstream of or within, negative effect (-) epigenetic programming of gene expression [mutant phenotype: PMID 29099280]